A compound

Properties:
- Formula: C24H16O10
- Exact mass: 464.0743
- Mol weight: 464.38

Classification:
- Lipids > PK  Polyketides > PK13 Aromatic polyketides > PK1312 Other aromatic polyketides

The compound described above: 11-O-Demethylpradinone I
KEGG compound C06775

Cross-references:
- PubChem: 8995
- ChEBI: 723
- KNApSAcK: C00017043
- NIKKAJI: J534.403D
